Relations of Homo sapiens SPAG5 in PhosphoSitePlus, through Pathway Commons

SPAG5 has its phosphorylation controlled by AURKA [PMID 25009111]; CDK1 [PMID 16565220, 18669648, 18691976, 20068231, 20097925, 20860994 and 11 more]; GSK3B [PMID 16565220, 18055457, 18691976, 21712546, 22067460].